Cholesterol ester (cpd01664) in ModelSEED biochemistry

formula C28H45O2R, charge 0, mass 414.0; SMILES *C(=O)O[C@H]1CC[C@@]2(C)C(=CC[C@H]3[C@@H]4CC[C@H]([C@H](C)CCCC(C)C)[C@@]4(C)CC[C@@H]32)C1

Synonyms: a cholesterol ester; a cholesteryl ester(18:2); a cholesteryl ester(18:3); an 18:2 cholesteryl ester; an 18:3 cholesteryl ester; cholesterol esters; cholesteryl esters

KEGG C02530; MetaCyc CPDQT-505, CPDQT-507; ChEBI 17002; BiGG xolest_hs

Formed in:
- Cholesterol + Acyl-CoA <=> CoA + Cholesterol ester (rxn06002, EC 2.3.1.26)
- Cholesterol + 1,2-Diacyl-sn-glycerol <=> Glyceride + Cholesterol ester (rxn06221, EC 2.3.1.73)
- Cholesterol + 1,2-Diacyl-sn-glycerol <=> Glyceride + Cholesterol ester (rxn39356)
- Cholesterol + an acyl-CoA <=> CoA + Cholesterol ester (rxn49161)
- Cholesterol + a 1,2-diacyl-sn-glycero-3-phosphocholine <=> Cholesterol ester + a 1-acyl-sn-glycero-3-phosphocholine (rxn50264)
- Cholesterol ester [inside] <=> Cholesterol ester [outside] (rxn50924)
- Cholesterol + CPD-17523 <=> Cholesterol ester + 1-Palmitoylglycerophosphocholine (rxn53502)
Consumed in:
- H2O + Cholesterol ester <=> Carboxylic acid + Cholesterol (rxn01066, EC 3.1.1.13)
- H2O + Cholesterol ester <=> Cholesterol + Fatty acid (rxn39298)